Pathway figure: Wnt/Beta-catenin signaling pathway
Paper: Skeletal metastasis: treatments, mouse models, and the Wnt signaling. Kenneth C. Valkenburg, et al. Chin J Cancer. 2013 Jul;32(7):380-396. PMC3845601, Figure 2
Candidate Homo sapiens genes, from OCR of the figure and alias matching: WIF1, SOST, LRP6, LRP5, CTNNB1, APC

Caption: Wnt is secreted, binds to receptors, and causes β-catenin to accumulate in the cytosol and subsequently migrate to the nucleus to activate transcription of Wnt target genes. Wls/Evi, Wntless/evenness interrupted; sFRP, secreted frizzled-related protein; WIF1, Wnt inhibitory factor 1; SOST, sclerostin; DKK1, Dickkopf 1; LRP5/6, low-density lipoprotein receptor-related protein 5/6; Dvl, disheveled; GSK3, glycogen synthase kinase 3; Apc, adenomatous polyposis coli; CK1α, casein kinase 1 alpha; JNK2, c-Jun N-terminal kinase 2; TCF, T-cell factor. The authors have published this figure previously in "Wnt/β-catenin signaling in normal and cancer stem cells" [Cancer, 2011,3:2050-2079] and have got the permission to republish this figure.
